Equation: 5-[(5-phospho-1-deoxy-D-ribulos-1-ylimino)methylamino]-1-(5-phospho-beta-D-ribosyl)imidazole-4-carboxamide + L-glutamine = D-erythro-1-(imidazol-4-yl)glycerol 3-phosphate + 5-amino-1-(5-phospho-beta-D-ribosyl)imidazole-4-carboxamide + L-glutamate + H(+)
Left side:
- 5-[(5-phospho-1-deoxy-D-ribulos-1-ylimino)methylamino]-1-(5-phospho-beta-D-ribosyl)imidazole-4-carboxamide [5-[(5-phospho-1-deoxy-D-ribulos-1-ylimino)methylamino]-1-(5-phospho-β-D-ribosyl)imidazole-4-carboxamide(4−)]: CHEBI:58525; formula C15H21N5O15P2, charge -4; SMILES NC(=O)c1ncn([C@@H]2O[C@H](COP(=O)([O-])[O-])[C@@H](O)[C@H]2O)c1NC=NCC(=O)[C@H](O)[C@H](O)COP(=O)([O-])[O-]
- L-glutamine [L-glutamine zwitterion]: CHEBI:58359; formula C5H10N2O3, charge 0; SMILES NC(=O)CC[C@H]([NH3+])C(=O)[O-]
Right side:
- D-erythro-1-(imidazol-4-yl)glycerol 3-phosphate [D-erythro-1-(imidazol-4-yl)glycerol 3-phosphate(2−)]: CHEBI:58278; formula C6H9N2O6P, charge -2; SMILES O=P([O-])([O-])OC[C@@H](O)[C@@H](O)c1c[nH]cn1
- 5-amino-1-(5-phospho-beta-D-ribosyl)imidazole-4-carboxamide [5-amino-1-(5-phospho-D-ribosyl)imidazole-4-carboxamide(2−)]: CHEBI:58475; formula C9H13N4O8P, charge -2; SMILES NC(=O)c1ncn([C@@H]2O[C@H](COP(=O)([O-])[O-])[C@@H](O)[C@H]2O)c1N
- L-glutamate [L-glutamate(1−)]: CHEBI:29985; formula C5H8NO4, charge -1; SMILES [NH3+][C@@H](CCC(=O)[O-])C(=O)[O-]
- H(+) [hydron]: CHEBI:15378; formula H, charge 1; SMILES [H+]
Reaction SMILES (left to right): NC(=O)C1=C(NC=NCC(=O)[C@H](O)[C@H](O)COP(=O)([O-])[O-])N([C@@H]2O[C@H](COP(=O)([O-])[O-])[C@@H](O)[C@H]2O)C=N1.NC(=O)CC[C@H]([NH3+])C(=O)[O-]>>O=P([O-])([O-])OC[C@@H](O)[C@@H](O)C1=CNC=N1.[H][C@]1(COP(=O)([O-])[O-])O[C@@]([H])(N2C=NC(C(N)=O)=C2N)[C@H](O)[C@@H]1O.[NH3+][C@@H](CCC(=O)[O-])C(=O)[O-].[H+]
Status: approved, chemically balanced.

Enzymes curated in Swiss-Prot (893 proteins, 638 organisms):
- Escherichia coli (strain K12): hisH (P60595; experimental; PMID:8494895); hisF (P60664; experimental; PMID:8494895)
- Acaryochloris marina (strain MBIC 11017): hisH (B0BYP8; by sequence model)
- Acetivibrio thermocellus (strain ATCC 27405 / DSM 1237 / JCM 9322 / NBRC 103400 / NCIMB 10682 / NRRL B-4536 / VPI 7372) (Clostridium thermocellum): hisF (A3DJF7; by sequence model)
- Acidiphilium cryptum (strain JF-5): hisF (A5FYE5; by sequence model)
- Acidithiobacillus ferrooxidans (strain ATCC 23270 / DSM 14882 / CIP 104768 / NCIMB 8455) (Ferrobacillus ferrooxidans (strain ATCC 23270)): hisF (B7JA19; by sequence model)
- Acidithiobacillus ferrooxidans (strain ATCC 53993 / BNL-5-31) (Leptospirillum ferrooxidans (ATCC 53993)): hisF (B5EQF2; by sequence model)
- Acidobacterium capsulatum (strain ATCC 51196 / DSM 11244 / BCRC 80197 / JCM 7670 / NBRC 15755 / NCIMB 13165 / 161): hisF (C1FAD8; by sequence model)
- Acidovorax ebreus (strain TPSY) (Diaphorobacter sp. (strain TPSY)): hisF (B9MDW3; by sequence model)
- Acidovorax sp. (strain JS42): hisF (A1W444; by sequence model)
- Acinetobacter baumannii (strain AB0057): hisF (B7IBD7; by sequence model)
- Acinetobacter baumannii (strain AB307-0294): hisF (B7GVJ5; by sequence model)
- Acinetobacter baumannii (strain ACICU): hisF (B2I0P3; by sequence model)
- Acinetobacter baumannii (strain ATCC 17978 / DSM 105126 / CIP 53.77 / LMG 1025 / NCDC KC755 / 5377): hisF (A3M9P1; by sequence model)
- Acinetobacter baylyi (strain ATCC 33305 / BD413 / ADP1): hisF (Q6F799; by sequence model); hisH (Q6F7A7; by sequence model)
- Actinobacillus pleuropneumoniae serotype 7 (strain AP76): hisF (B3GZH3; by sequence model)
- Actinobacillus succinogenes (strain ATCC 55618 / DSM 22257 / CCUG 43843 / 130Z): hisF (A6VQ74; by sequence model)
- Aeromonas hydrophila subsp. hydrophila (strain ATCC 7966 / DSM 30187 / BCRC 13018 / CCUG 14551 / JCM 1027 / KCTC 2358 / NCIMB 9240 / NCTC 8049): hisF (A0KKB0; by sequence model)
- Aeromonas salmonicida (strain A449): hisF (A4SMQ4; by sequence model)
- Afipia carboxidovorans (strain ATCC 49405 / DSM 1227 / KCTC 32145 / OM5) (Oligotropha carboxidovorans): hisF (B6JCG5; by sequence model)
- Agrobacterium fabrum (strain C58 / ATCC 33970) (Agrobacterium tumefaciens (strain C58)): hisH (P58788; by sequence model); hisF (P58799)
- Akkermansia muciniphila (strain ATCC BAA-835 / DSM 22959 / JCM 33894 / BCRC 81048 / CCUG 64013 / CIP 107961 / Muc): hisF (B2UQA2; by sequence model)
- Albidiferax ferrireducens (strain ATCC BAA-621 / DSM 15236 / T118) (Rhodoferax ferrireducens): hisF (Q21U91; by sequence model)
- Alcanivorax borkumensis (strain ATCC 700651 / DSM 11573 / NCIMB 13689 / SK2): hisF (Q0VM72; by sequence model)
- Aliarcobacter butzleri (strain RM4018) (Arcobacter butzleri): hisF (A8EQW5; by sequence model)
- Aliivibrio fischeri (strain ATCC 700601 / ES114) (Vibrio fischeri): hisF (Q5E633; by sequence model); hisH (Q5E635; by sequence model)
- Aliivibrio fischeri (strain MJ11) (Vibrio fischeri): hisF (B5FDA4; by sequence model)
- Aliivibrio salmonicida (strain LFI1238) (Vibrio salmonicida (strain LFI1238)): hisF (B6EJ93; by sequence model)
- Alkalilimnicola ehrlichii (strain ATCC BAA-1101 / DSM 17681 / MLHE-1): hisF (Q0A5D3; by sequence model)
- Alkaliphilus metalliredigens (strain QYMF): hisF (A6TKT6; by sequence model)
- Alteromonas mediterranea (strain DSM 17117 / CIP 110805 / LMG 28347 / Deep ecotype): hisF (B4RU62; by sequence model)
- Anoxybacillus flavithermus (strain DSM 21510 / WK1): hisF (B7GL45; by sequence model)
- Aquifex aeolicus (strain VF5): hisF (O66567); hisH (O66943)
- Arabidopsis thaliana (Mouse-ear cress): HISN4 (Q9SZ30)
- Archaeoglobus fulgidus (strain ATCC 49558 / DSM 4304 / JCM 9628 / NBRC 100126 / VC-16): hisH (O28019); hisF (O29439)
- Aromatoleum aromaticum (strain DSM 19018 / LMG 30748 / EbN1) (Azoarcus sp. (strain EbN1)): hisH (Q5P793; by sequence model); hisF (Q5P795; by sequence model)
- Arthrobacter sp. (strain FB24): hisF (A0JVK5; by sequence model)
- Aspergillus nidulans (strain FGSC A4 / ATCC 38163 / CBS 112.46 / NRRL 194 / M139) (Emericella nidulans): hisHF (Q9P4P9)
- Azoarcus olearius: hisF (A1KAV4; by sequence model)
- Azobacteroides pseudotrichonymphae genomovar. CFP2: hisF (B6YQ30; by sequence model)
- Azorhizobium caulinodans (strain ATCC 43989 / DSM 5975 / JCM 20966 / LMG 6465 / NBRC 14845 / NCIMB 13405 / ORS 571): hisF (A8HYT7; by sequence model)
- Azospirillum brasilense: hisH (P18785); hisF (P26721)
- Azotobacter vinelandii (strain DJ / ATCC BAA-1303): hisF (C1DJD3; by sequence model)
- Bacillus anthracis: hisF (Q81T58; by sequence model); hisH (Q81T60; by sequence model)
- Bacillus anthracis (strain A0248): hisH (C3P504; by sequence model); hisF (C3P506; by sequence model)
- Bacillus anthracis (strain CDC 684 / NRRL 3495): hisF (C3L9P7; by sequence model); hisH (C3L9P9; by sequence model)
- Bacillus cereus (strain 03BB102): hisH (C1EMQ5; by sequence model); hisF (C1EMQ7; by sequence model)
- Bacillus cereus (strain AH187): hisH (B7HKD2; by sequence model); hisF (B7HKD4; by sequence model)
- Bacillus cereus (strain AH820): hisH (B7JFZ3; by sequence model); hisF (B7JFZ5; by sequence model)
- Bacillus cereus (strain ATCC 10987 / NRS 248): hisH (P61778; by sequence model); hisF (P62449; by sequence model)
- Bacillus cereus (strain ATCC 14579 / DSM 31 / CCUG 7414 / JCM 2152 / NBRC 15305 / NCIMB 9373 / NCTC 2599 / NRRL B-3711): hisF (Q81G02; by sequence model); hisH (Q81G04; by sequence model)
- Bacillus cereus (strain B4264): hisH (B7HHG3; by sequence model); hisF (B7HHG5; by sequence model)
- Bacillus cereus (strain G9842): hisH (B7INA1; by sequence model); hisF (B7INA3; by sequence model)
- Bacillus cereus (strain Q1): hisH (B9IUZ8; by sequence model); hisF (B9IV00; by sequence model)
- Bacillus cereus (strain ZK / E33L): hisF (Q63DW8; by sequence model); hisH (Q63DX0; by sequence model)
- Bacillus cytotoxicus (strain DSM 22905 / CIP 110041 / 391-98 / NVH 391-98): hisH (A7GMU8; by sequence model); hisF (A7GMV0; by sequence model)
- Bacillus licheniformis (strain ATCC 14580 / DSM 13 / JCM 2505 / CCUG 7422 / NBRC 12200 / NCIMB 9375 / NCTC 10341 / NRRL NRS-1264 / Gibson 46): hisH (Q65EG1; by sequence model); hisF (Q65EG3; by sequence model)
- Bacillus mycoides (strain KBAB4) (Bacillus weihenstephanensis): hisH (A9VLH5; by sequence model); hisF (A9VLH7; by sequence model)
- Bacillus pumilus (strain SAFR-032): hisF (A8FHQ9; by sequence model); hisH (A8FHR1; by sequence model)
- Bacillus subtilis (strain 168): hisH (O34565); hisF (O34727)
- Bacillus thuringiensis (strain Al Hakam): hisH (A0RBM0; by sequence model); hisF (A0RBM2; by sequence model)
- Bacillus thuringiensis subsp. konkukian (strain 97-27): hisF (Q6HLE3; by sequence model); hisH (Q6HLE5; by sequence model)
- Bacillus velezensis (strain DSM 23117 / BGSC 10A6 / LMG 26770 / FZB42) (Bacillus amyloliquefaciens subsp. plantarum): hisF (A7Z962; by sequence model); hisH (A7Z964; by sequence model)
- Bacteroides fragilis (strain ATCC 25285 / DSM 2151 / CCUG 4856 / JCM 11019 / LMG 10263 / NCTC 9343 / Onslow / VPI 2553 / EN-2): hisH (Q5LBD5; by sequence model); hisF (Q5LBD7; by sequence model)
- Bacteroides fragilis (strain YCH46): hisH (Q64RT0; by sequence model); hisF (Q64RT2; by sequence model)
- Bacteroides thetaiotaomicron (strain ATCC 29148 / DSM 2079 / JCM 5827 / CCUG 10774 / NCTC 10582 / VPI-5482 / E50): hisH (Q8A7Z4; by sequence model); hisF (Q8A7Z6; by sequence model)
- Baumannia cicadellinicola subsp. Homalodisca coagulata: hisF (Q1LT72; by sequence model)
- Bdellovibrio bacteriovorus (strain ATCC 15356 / DSM 50701 / NCIMB 9529 / HD100): hisH (P60597; by sequence model)
- Beijerinckia indica subsp. indica (strain ATCC 9039 / DSM 1715 / NCIMB 8712): hisF (B2ICL0; by sequence model)
- Beutenbergia cavernae (strain ATCC BAA-8 / DSM 12333 / CCUG 43141 / JCM 11478 / NBRC 16432 / NCIMB 13614 / HKI 0122): hisF (C5BV99; by sequence model)
- Bifidobacterium adolescentis (strain ATCC 15703 / DSM 20083 / NCTC 11814 / E194a): hisF (A1A1I5; by sequence model)
- Bifidobacterium animalis subsp. lactis (strain AD011): hisF (B8DUB2; by sequence model)
- Bifidobacterium longum (strain DJO10A): hisF (B3DRT8; by sequence model)
- Bifidobacterium longum (strain NCC 2705): hisH (Q8G4S6; by sequence model); hisF (Q8G6F7; by sequence model)
- Bifidobacterium longum subsp. infantis (strain ATCC 15697 / DSM 20088 / JCM 1222 / NCTC 11817 / S12): hisF (B7GQS5; by sequence model)
- Blochmanniella floridana: hisF (Q7VQW5; by sequence model); hisH (Q7VQW7; by sequence model)
- Blochmanniella pennsylvanica (strain BPEN): hisH (Q492K0; by sequence model); hisF (Q494D6; by sequence model)
- Bordetella avium (strain 197N): hisF (Q2KTT1; by sequence model)
- Bordetella bronchiseptica (strain ATCC BAA-588 / NCTC 13252 / RB50) (Alcaligenes bronchisepticus): hisF (Q7WDX9; by sequence model); hisH (Q7WDY1; by sequence model)
- Bordetella parapertussis (strain 12822 / ATCC BAA-587 / NCTC 13253): hisF (Q7W2X9; by sequence model); hisH (Q7W2Y1; by sequence model)
- Bordetella pertussis (strain Tohama I / ATCC BAA-589 / NCTC 13251): hisF (Q7VSY6; by sequence model); hisH (Q7VSY8; by sequence model)
- Bradyrhizobium diazoefficiens (strain JCM 10833 / BCRC 13528 / IAM 13628 / NBRC 14792 / USDA 110): hisF (Q89WM4; by sequence model); hisH (Q89WM6; by sequence model)
- Bradyrhizobium sp. (strain BTAi1 / ATCC BAA-1182): hisF (A5E8E5; by sequence model)
- Bradyrhizobium sp. (strain ORS 278): hisF (A4YJV5; by sequence model)
- Brevibacillus brevis (strain 47 / JCM 6285 / NBRC 100599): hisF (C0Z6P4; by sequence model)
- Brucella abortus (strain 2308): hisF (Q2YQY8; by sequence model); hisH (Q2YQZ0; by sequence model)
- Brucella abortus (strain S19): hisF (B2S984; by sequence model)
- Brucella abortus biovar 1 (strain 9-941): hisF (Q57AH3; by sequence model); hisH (Q57AH5; by sequence model)
- Brucella anthropi (strain ATCC 49188 / DSM 6882 / CCUG 24695 / JCM 21032 / LMG 3331 / NBRC 15819 / NCTC 12168 / Alc 37) (Ochrobactrum anthropi): hisF (A6WX52; by sequence model)
- Brucella canis (strain ATCC 23365 / NCTC 10854 / RM-666): hisF (A9M9R9; by sequence model)
- Brucella melitensis biotype 1 (strain ATCC 23456 / CCUG 17765 / NCTC 10094 / 16M): hisH (Q8YE35; by sequence model); hisF (Q8YE37)
- Brucella melitensis biotype 2 (strain ATCC 23457): hisF (C0RFX3; by sequence model)
- Brucella ovis (strain ATCC 25840 / 63/290 / NCTC 10512): hisF (A5VT43; by sequence model)
- Brucella suis (strain ATCC 23445 / NCTC 10510): hisF (B0CJI6; by sequence model)
- Brucella suis biovar 1 (strain 1330): hisF (Q8FY07; by sequence model); hisH (Q8FY09; by sequence model)
- Buchnera aphidicola subsp. Acyrthosiphon pisum (strain APS) (Acyrthosiphon pisum symbiotic bacterium): hisH (P57204); hisF (P57206)
- Buchnera aphidicola subsp. Baizongia pistaciae (strain Bp): hisH (P59501; by sequence model); hisF (P59521; by sequence model)
- Buchnera aphidicola subsp. Diuraphis noxia: hisH (Q84I56)
- Buchnera aphidicola subsp. Melaphis rhois: hisH (Q84I55)
- Buchnera aphidicola subsp. Schizaphis graminum (strain Sg): hisF (Q9ZHE1); hisH (Q9ZHE3)
- Buchnera aphidicola subsp. Schlechtendalia chinensis: hisH (Q84I54)
- Burkholderia ambifaria (strain ATCC BAA-244 / DSM 16087 / CCUG 44356 / LMG 19182 / AMMD) (Burkholderia cepacia (strain AMMD)): hisF (Q0BIW4; by sequence model)
- Burkholderia ambifaria (strain MC40-6): hisF (B1YRW1; by sequence model)
- Burkholderia cenocepacia (strain ATCC BAA-245 / DSM 16553 / LMG 16656 / NCTC 13227 / J2315 / CF5610) (Burkholderia cepacia (strain J2315)): hisF (B4E641; by sequence model)
- Burkholderia cenocepacia (strain HI2424): hisF (A0K3V8; by sequence model)
- Burkholderia lata (strain ATCC 17760 / DSM 23089 / LMG 22485 / NCIMB 9086 / R18194 / 383): hisF (Q39K85; by sequence model); hisH (Q39K87; by sequence model)
- Burkholderia mallei (strain ATCC 23344): hisH (Q62GE3; by sequence model); hisF (Q62GE5; by sequence model)
- Burkholderia mallei (strain NCTC 10229): hisF (A2S754; by sequence model)
- Burkholderia mallei (strain NCTC 10247): hisF (A3MPU4; by sequence model)
- Burkholderia mallei (strain SAVP1): hisF (A1V8H5; by sequence model)
- Burkholderia multivorans (strain ATCC 17616 / 249): hisF (Q845U7; by sequence model); hisH (Q845U9; by sequence model)
- Burkholderia orbicola (strain AU 1054): hisF (Q1BS31; by sequence model)
- Burkholderia orbicola (strain MC0-3): hisF (B1JUA5; by sequence model)
- Burkholderia pseudomallei (strain 1106a): hisF (A3P027; by sequence model)
- Burkholderia pseudomallei (strain 1710b): hisH (Q3JN00; by sequence model); hisF (Q3JN02; by sequence model)
- Burkholderia pseudomallei (strain 668): hisF (A3NE93; by sequence model)
- Burkholderia pseudomallei (strain K96243): hisH (Q63Q90; by sequence model); hisF (Q63Q92; by sequence model)
- Burkholderia thailandensis (strain ATCC 700388 / DSM 13276 / CCUG 48851 / CIP 106301 / E264): hisF (Q2SUA8; by sequence model)
- Burkholderia vietnamiensis (strain G4 / LMG 22486) (Burkholderia cepacia (strain R1808)): hisF (A4JAW9; by sequence model)
- Caldanaerobacter subterraneus subsp. tengcongensis (strain DSM 15242 / JCM 11007 / NBRC 100824 / MB4) (Thermoanaerobacter tengcongensis): hisH (Q8R883; by sequence model); hisF (Q8R885; by sequence model)
- Campylobacter concisus (strain 13826): hisF (A7ZGB2; by sequence model)
- Campylobacter curvus (strain 525.92): hisF (A7GVW5; by sequence model)
- Campylobacter fetus subsp. fetus (strain 82-40): hisF (A0RRT8; by sequence model)
- Campylobacter hominis (strain ATCC BAA-381 / DSM 21671 / CCUG 45161 / LMG 19568 / NCTC 13146 / CH001A): hisF (A7I416; by sequence model)
- Campylobacter jejuni (strain RM1221): hisF (Q5HSI8; by sequence model); hisH2 (Q5HSJ1; by sequence model); hisH1 (Q5HT90; by sequence model)
- Campylobacter jejuni subsp. doylei (strain ATCC BAA-1458 / RM4099 / 269.97): hisF (A7H5V4; by sequence model)
- Campylobacter jejuni subsp. jejuni serotype O:2 (strain ATCC 700819 / NCTC 11168): hisH1 (Q0P8U2); hisF2 (Q0P8U3); hisF1 (Q9PM72); hisH2 (Q9PM75)
- Campylobacter jejuni subsp. jejuni serotype O:23/36 (strain 81-176): hisF2 (A1W0U8); hisH1 (A1W0U9)
- Campylobacter jejuni subsp. jejuni serotype O:6 (strain 81116 / NCTC 11828): hisF (A8FNR4; by sequence model)
- Campylobacter lari (strain RM2100 / D67 / ATCC BAA-1060): hisF (B9KEI4; by sequence model)
- Carboxydothermus hydrogenoformans (strain ATCC BAA-161 / DSM 6008 / Z-2901): hisF (Q3AD48; by sequence model); hisH (Q3AD50; by sequence model)
- Caulobacter sp. (strain K31): hisF (B0T798; by sequence model)
- Caulobacter vibrioides (strain ATCC 19089 / CIP 103742 / CB 15) (Caulobacter crescentus): hisF (Q9A229); hisH (Q9A231)
- Caulobacter vibrioides (strain NA1000 / CB15N) (Caulobacter crescentus): hisF (B8GW15; by sequence model)
- Cellvibrio japonicus (strain Ueda107) (Pseudomonas fluorescens subsp. cellulosa): hisF (B3PGA4; by sequence model)
- Cereibacter sphaeroides (strain ATCC 17023 / DSM 158 / JCM 6121 / CCUG 31486 / LMG 2827 / NBRC 12203 / NCIMB 8253 / ATH 2.4.1.) (Rhodobacter sphaeroides): hisH (O33565); hisF (P50937)
- Cereibacter sphaeroides (strain ATCC 17025 / ATH 2.4.3) (Rhodobacter sphaeroides): hisF (A4WUS8; by sequence model)
- Cereibacter sphaeroides (strain ATCC 17029 / ATH 2.4.9) (Rhodobacter sphaeroides): hisF (A3PI62; by sequence model)
- Cereibacter sphaeroides (strain KD131 / KCTC 12085) (Rhodobacter sphaeroides): hisF (B9KPC8; by sequence model)
- Chelativorans sp. (strain BNC1): hisF (Q11CK7; by sequence model)
- Chlorobaculum parvum (strain DSM 263 / NCIMB 8327) (Chlorobium vibrioforme subsp. thiosulfatophilum): hisF (B3QQ00; by sequence model)
- Chlorobaculum tepidum (strain ATCC 49652 / DSM 12025 / NBRC 103806 / TLS) (Chlorobium tepidum): hisF (Q8KCB0; by sequence model); hisH (Q8KF56; by sequence model)
- Chlorobium chlorochromatii (strain CaD3): hisH (Q3AT63; by sequence model); hisF (Q3ATG0; by sequence model)
- Chlorobium limicola (strain DSM 245 / NBRC 103803 / 6330): hisF (B3EEF2; by sequence model)
- Chlorobium luteolum (strain DSM 273 / BCRC 81028 / 2530) (Pelodictyon luteolum): hisH (Q3B286; by sequence model); hisF (Q3B2Q6; by sequence model)
- Chlorobium phaeobacteroides (strain BS1): hisF (B3EKW7; by sequence model)
- Chlorobium phaeobacteroides (strain DSM 266 / SMG 266 / 2430): hisF (A1BHP6; by sequence model)
- Chlorobium phaeovibrioides (strain DSM 265 / 1930) (Prosthecochloris vibrioformis (strain DSM 265)): hisF (A4SFU1; by sequence model)
- Chloroflexus aggregans (strain MD-66 / DSM 9485): hisH (B8G9S3; by sequence model); hisF (B8GBF3; by sequence model)
- Chloroflexus aurantiacus (strain ATCC 29364 / DSM 637 / Y-400-fl): hisF (B9LFN2; by sequence model); hisH (B9LI74; by sequence model)
- Chloroflexus aurantiacus (strain ATCC 29366 / DSM 635 / J-10-fl): hisH (A9WD25; by sequence model); hisF (A9WD80; by sequence model)
- Chloroherpeton thalassium (strain ATCC 35110 / GB-78): hisF (B3QSI0; by sequence model)
- Christiangramia forsetii (strain DSM 17595 / CGMCC 1.15422 / KT0803) (Gramella forsetii): hisF (A0M283; by sequence model)
- Chromobacterium violaceum (strain ATCC 12472 / DSM 30191 / JCM 1249 / CCUG 213 / NBRC 12614 / NCIMB 9131 / NCTC 9757 / MK): hisF (Q7P0E9; by sequence model); hisH (Q7P0F1; by sequence model)
- Chromohalobacter israelensis (strain ATCC BAA-138 / DSM 3043 / CIP 106854 / NCIMB 13768 / 1H11) (Chromohalobacter salexigens): hisF (Q1R080; by sequence model)
- Citrifermentans bemidjiense (strain ATCC BAA-1014 / DSM 16622 / JCM 12645 / Bem) (Geobacter bemidjiensis): hisF (B5EDR4; by sequence model)
- Citrobacter koseri (strain ATCC BAA-895 / CDC 4225-83 / SGSC4696): hisF (A8AEJ9; by sequence model)
- Clavibacter michiganensis subsp. michiganensis (strain NCPPB 382): hisF (A5CRW2; by sequence model)
- Clostridioides difficile (strain 630) (Peptoclostridium difficile): hisF (Q18C74; by sequence model)
- Clostridium acetobutylicum (strain ATCC 824 / DSM 792 / JCM 1419 / IAM 19013 / LMG 5710 / NBRC 13948 / NRRL B-527 / VKM B-1787 / 2291 / W): hisF (Q97KH8); hisH (Q97KI0; by sequence model)
- Clostridium beijerinckii (strain ATCC 51743 / NCIMB 8052) (Clostridium acetobutylicum): hisF (A6LT22; by sequence model)
- Clostridium botulinum (strain 657 / Type Ba4): hisF (C3KVX6; by sequence model)
- Clostridium botulinum (strain ATCC 19397 / Type A): hisF (A7FU82; by sequence model)
- Clostridium botulinum (strain Alaska E43 / Type E3): hisF (B2UX20; by sequence model)
- Clostridium botulinum (strain Hall / ATCC 3502 / NCTC 13319 / Type A): hisF (A5I246; by sequence model)
- Clostridium botulinum (strain Kyoto / Type A2): hisF (C1FN42; by sequence model)
- Clostridium botulinum (strain Langeland / NCTC 10281 / Type F): hisF (A7GDQ7; by sequence model)
- Clostridium botulinum (strain Okra / Type B1): hisF (B1ILB0; by sequence model)
- Colwellia psychrerythraea (strain 34H / ATCC BAA-681) (Vibrio psychroerythus): hisF (Q47XB3; by sequence model); hisH (Q47XB5; by sequence model)
- Corynebacterium aurimucosum (strain ATCC 700975 / DSM 44827 / CIP 107346 / CN-1) (Corynebacterium nigricans): hisF (C3PHA6; by sequence model)
- Corynebacterium diphtheriae (strain ATCC 700971 / NCTC 13129 / Biotype gravis): hisH (P60598; by sequence model); hisF (P60714; by sequence model)
- Corynebacterium efficiens (strain DSM 44549 / YS-314 / AJ 12310 / JCM 11189 / NBRC 100395): hisH (Q8FNZ6; by sequence model); hisF (Q8FNZ9; by sequence model)
- Corynebacterium glutamicum (strain ATCC 13032 / DSM 20300 / JCM 1318 / BCRC 11384 / CCUG 27702 / LMG 3730 / NBRC 12168 / NCIMB 10025 / NRRL B-2784 / 534): hisF (O31139); hisH (O69043)
- Corynebacterium glutamicum (strain R): hisF (A4QFF9; by sequence model)
- Corynebacterium jeikeium (strain K411): hisF (Q4JW52; by sequence model); hisH (Q4JW55; by sequence model)
- Corynebacterium urealyticum (strain ATCC 43042 / DSM 7109): hisF (B1VH88; by sequence model)
- Cronobacter sakazakii (strain ATCC BAA-894) (Enterobacter sakazakii): hisF (A7MHE1; by sequence model)
- Cupriavidus metallidurans (strain ATCC 43123 / DSM 2839 / NBRC 102507 / CH34) (Ralstonia metallidurans): hisF (Q1LIB2; by sequence model)
- Cupriavidus necator (strain ATCC 17699 / DSM 428 / KCTC 22496 / NCIMB 10442 / H16 / Stanier 337) (Ralstonia eutropha): hisF (Q0K693; by sequence model)
- Cupriavidus pinatubonensis (strain JMP 134 / LMG 1197) (Cupriavidus necator (strain JMP 134)): hisH (Q46WL6; by sequence model); hisF (Q46WL8; by sequence model)
- Cupriavidus taiwanensis (strain DSM 17343 / BCRC 17206 / CCUG 44338 / CIP 107171 / LMG 19424 / R1) (Ralstonia taiwanensis (strain LMG 19424)): hisF (B3R794; by sequence model)
- Cutibacterium acnes (strain DSM 16379 / KPA171202) (Propionibacterium acnes): hisF (Q6A7Y8; by sequence model); hisH (Q6A8L2; by sequence model)
- Cyanidioschyzon merolae (strain NIES-3377 / 10D) (Unicellular red alga): hisH (Q85FY4; by sequence model)
- Cyanidium caldarium (Red alga): hisH (Q9TLQ8)
- Cyanophora paradoxa: hisH (P48262)
- Cyanothece sp. (strain PCC 7425 / ATCC 29141): hisH (B8HUR1; by sequence model)
- Cytophaga hutchinsonii (strain ATCC 33406 / DSM 1761 / CIP 103989 / NBRC 15051 / NCIMB 9469 / D465): hisF (Q11VM1; by sequence model)
- Dechloromonas aromatica (strain RCB): hisH (Q47AM1; by sequence model); hisF (Q47AM3; by sequence model)
- Dehalococcoides mccartyi (strain ATCC BAA-2100 / JCM 16839 / KCTC 5957 / BAV1): hisF (A5FQI9; by sequence model)
- Dehalococcoides mccartyi (strain ATCC BAA-2266 / KCTC 15142 / 195) (Dehalococcoides ethenogenes (strain 195)): hisH (Q3Z7F2; by sequence model); hisF (Q3Z7F5; by sequence model)
- Dehalococcoides mccartyi (strain CBDB1): hisF (Q3ZY29; by sequence model); hisH (Q3ZY50; by sequence model)
- Deinococcus geothermalis (strain DSM 11300 / CIP 105573 / AG-3a): hisF (Q1IX39; by sequence model)
- Deinococcus radiodurans (strain ATCC 13939 / DSM 20539 / JCM 16871 / CCUG 27074 / LMG 4051 / NBRC 15346 / NCIMB 9279 / VKM B-1422 / R1): hisF (Q9RWD7); hisH (Q9RX89)
- Delftia acidovorans (strain DSM 14801 / SPH-1): hisF (A9BXA1; by sequence model)
- Desulfatibacillum aliphaticivorans: hisF (B8FFL4; by sequence model)
- Desulfitobacterium hafniense (strain DSM 10664 / DCB-2): hisH (B8FP22; by sequence model); hisF (B8FP24; by sequence model)
- Desulfitobacterium hafniense (strain Y51): hisH (Q24QJ3; by sequence model); hisF (Q24QJ5; by sequence model)
- Desulforamulus reducens (strain ATCC BAA-1160 / DSM 100696 / MI-1) (Desulfotomaculum reducens): hisF (A4J707; by sequence model)
- Desulforapulum autotrophicum (strain ATCC 43914 / DSM 3382 / VKM B-1955 / HRM2) (Desulfobacterium autotrophicum): hisF (C0Q9D3; by sequence model)
- Desulforudis audaxviator (strain MP104C): hisF (B1I556; by sequence model)
- Desulfosudis oleivorans (strain DSM 6200 / JCM 39069 / Hxd3) (Desulfococcus oleovorans): hisF (A8ZVD2; by sequence model)
- Desulfovibrio desulfuricans (strain ATCC 27774 / DSM 6949 / MB): hisH (B8J215; by sequence model); hisF (B8J216; by sequence model)
- Dictyoglomus thermophilum (strain ATCC 35947 / DSM 3960 / H-6-12): hisF (B5YE90; by sequence model)
- Dictyoglomus turgidum (strain DSM 6724 / Z-1310): hisF (B8E2C8; by sequence model)
- Dinoroseobacter shibae (strain DSM 16493 / NCIMB 14021 / DFL 12): hisF (A8LHX5; by sequence model)
- Ectopseudomonas mendocina (strain ymp) (Pseudomonas mendocina): hisF (A4Y083; by sequence model)
- Edwardsiella ictaluri (strain 93-146): hisF (C5BG16; by sequence model)
- Elusimicrobium minutum (strain Pei191): hisF (B2KEU8; by sequence model)
- Endomicrobium trichonymphae: hisF (B1H0E6; by sequence model)
- Enterobacter sp. (strain 638): hisF (A4WC74; by sequence model)
- Escherichia coli (strain 55989 / EAEC): hisF (B7L9Q2; by sequence model)
- Escherichia coli (strain ATCC 8739 / DSM 1576 / NBRC 3972 / NCIMB 8545 / WDCM 00012 / Crooks): hisF (B1IZ49; by sequence model)
- Escherichia coli (strain K12 / DH10B): hisF (B1X6W2; by sequence model)
- Escherichia coli (strain K12 / MC4100 / BW2952): hisF (C4ZSB4; by sequence model)
- Escherichia coli (strain SE11): hisF (B6I896; by sequence model)
- Escherichia coli (strain SMS-3-5 / SECEC): hisF (B1LP16; by sequence model)
- Escherichia coli (strain UTI89 / UPEC): hisF (Q1RA48; by sequence model)
- Escherichia coli O127:H6 (strain E2348/69 / EPEC): hisF (B7UT62; by sequence model)
- Escherichia coli O139:H28 (strain E24377A / ETEC): hisF (A7ZNJ7; by sequence model)
- Escherichia coli O157:H7: hisH (P58237); hisF (P60665)
- Escherichia coli O157:H7 (strain EC4115 / EHEC): hisF (B5YU81; by sequence model)
- Escherichia coli O17:K52:H18 (strain UMN026 / ExPEC): hisF (B7NC65; by sequence model)
- Escherichia coli O1:K1 / APEC: hisF (A1ACN7; by sequence model)
- Escherichia coli O45:K1 (strain S88 / ExPEC): hisF (B7MDH9; by sequence model)
- Escherichia coli O6:H1 (strain CFT073 / ATCC 700928 / UPEC): hisH (P60596); hisF (Q8FG48; by sequence model)
- Escherichia coli O6:K15:H31 (strain 536 / UPEC): hisF (Q0TG62; by sequence model)
- Escherichia coli O7:K1 (strain IAI39 / ExPEC): hisF (B7NQG5; by sequence model)
- Escherichia coli O8 (strain IAI1): hisF (B7M404; by sequence model)
- Escherichia coli O81 (strain ED1a): hisF (B7MWU3; by sequence model)
- Escherichia coli O9:H4 (strain HS): hisF (A8A1P9; by sequence model)
- Escherichia fergusonii (strain ATCC 35469 / DSM 13698 / CCUG 18766 / IAM 14443 / JCM 21226 / LMG 7866 / NBRC 102419 / NCTC 12128 / CDC 0568-73): hisF (B7LUF6; by sequence model)
- Exiguobacterium artemiae (strain DSM 17290 / CCUG 55495 / CIP 109462 / JCM 13490 / 255-15) (Exiguobacterium sibiricum): hisF (B1YL09; by sequence model); hisH (B1YL11; by sequence model)
- Exiguobacterium sp. (strain ATCC BAA-1283 / AT1b): hisF (C4L176; by sequence model)
- Flavobacterium johnsoniae (strain ATCC 17061 / DSM 2064 / JCM 8514 / BCRC 14874 / CCUG 350202 / NBRC 14942 / NCIMB 11054 / UW101) (Cytophaga johnsonae): hisF (A5FFX6; by sequence model)
- Flavobacterium psychrophilum (strain ATCC 49511 / DSM 21280 / CIP 103535 / JIP02/86): hisF (A6GY75; by sequence model)
- Francisella philomiragia subsp. philomiragia (strain ATCC 25017 / CCUG 19701 / FSC 153 / O#319-036): hisF (B0TY41; by sequence model)
- Frankia casuarinae (strain DSM 45818 / CECT 9043 / HFP020203 / CcI3): hisF (Q2J8L3; by sequence model)
- Geobacillus kaustophilus (strain HTA426): hisH (Q5KVC8; by sequence model); hisF (Q5KVD0; by sequence model)
- Geobacillus sp. (strain WCH70): hisF (C5D7N8; by sequence model); hisH (C5D7P0; by sequence model)
- Geobacillus thermodenitrificans (strain NG80-2): hisF (A4ISR2; by sequence model); hisH (A4ISR4; by sequence model)
- Geobacter metallireducens (strain ATCC 53774 / DSM 7210 / GS-15): hisF (Q39YP2; by sequence model); hisH (Q39YP4; by sequence model)
- Geobacter sp. (strain M21): hisF (C6E7F4; by sequence model)
- Geobacter sulfurreducens (strain ATCC 51573 / DSM 12127 / PCA): hisH (P60599; by sequence model); hisF (P60715; by sequence model)
- Geotalea daltonii (strain DSM 22248 / JCM 15807 / FRC-32) (Geobacter daltonii): hisF (B9M0M0; by sequence model)
- Geotalea uraniireducens (strain Rf4) (Geobacter uraniireducens): hisF (A5G8S9; by sequence model)
- Gloeobacter violaceus (strain ATCC 29082 / PCC 7421): hisF (Q7NDC1; by sequence model); hisH (Q7NNK4; by sequence model)
- Gloeothece citriformis (strain PCC 7424) (Cyanothece sp. (strain PCC 7424)): hisH (B7KGN3; by sequence model)
- Gluconacetobacter diazotrophicus (strain ATCC 49037 / DSM 5601 / CCUG 37298 / CIP 103539 / LMG 7603 / PAl5): hisF (A9GZW9; by sequence model)
- Gluconobacter oxydans (strain 621H) (Gluconobacter suboxydans): hisF (Q5FTN3; by sequence model); hisH (Q5FTN5; by sequence model)
- Granulibacter bethesdensis (strain ATCC BAA-1260 / CGDNIH1): hisH (Q0BPX1; by sequence model)
- Haemophilus influenzae (strain 86-028NP): hisF (Q4QN69; by sequence model); hisH (Q4QN71; by sequence model)
- Haemophilus influenzae (strain ATCC 51907 / DSM 11121 / KW20 / Rd): hisH (P44340); hisF (P44436)
- Haemophilus influenzae (strain PittEE): hisF (A5UA15; by sequence model)
- Hahella chejuensis (strain KCTC 2396): hisF (Q2SMB2; by sequence model)
- Halalkalibacterium halodurans (strain ATCC BAA-125 / DSM 18197 / FERM 7344 / JCM 9153 / C-125) (Bacillus halodurans): hisH (Q9K6Z4); hisF (Q9K6Z6)
- Haloarcula marismortui (strain ATCC 43049 / DSM 3752 / JCM 8966 / VKM B-1809) (Halobacterium marismortui): hisH (Q5UYV3); hisF (Q5V2C9; by sequence model)
- Halobacterium salinarum (strain ATCC 29341 / DSM 671 / R1): hisF (B0R4B2; by sequence model)
- Halobacterium salinarum (strain ATCC 700922 / JCM 11081 / NRC-1) (Halobacterium halobium): hisH (Q9HNI6; by sequence model); hisF (Q9HR52)
- Haloquadratum walsbyi (strain DSM 16790 / HBSQ001): hisF (Q18JI3; by sequence model)
- Halorhodospira halophila (strain DSM 244 / SL1) (Ectothiorhodospira halophila (strain DSM 244 / SL1)): hisF (A1WW05; by sequence model)
- Halothermothrix orenii (strain H 168 / OCM 544 / DSM 9562): hisF (B8D116; by sequence model)
- Helicobacter hepaticus (strain ATCC 51449 / 3B1): hisF (Q7VGZ1; by sequence model); hisH (Q7VIW9; by sequence model)
- Heliobacterium mobile (Heliobacillus mobilis): hisF (Q8GDQ6; by sequence model)
- Heliobacterium modesticaldum (strain ATCC 51547 / Ice1): hisF (B0TDM7; by sequence model)
- Herminiimonas arsenicoxydans: hisF (A4G9I6; by sequence model)
- Herpetosiphon aurantiacus (strain ATCC 23779 / DSM 785 / 114-95): hisH (A9B5I2; by sequence model); hisF (A9B5I5; by sequence model)
- Hydrogenobaculum sp. (strain Y04AAS1): hisF (B4U7M4; by sequence model)
- Hydrogenovibrio crunogenus (strain DSM 25203 / XCL-2) (Thiomicrospira crunogena): hisF (Q31E64; by sequence model); hisH (Q31E66; by sequence model)
- Hyphomonas neptunium (strain ATCC 15444): hisF (Q0C643; by sequence model)
- Idiomarina loihiensis (strain ATCC BAA-735 / DSM 15497 / L2-TR): hisF (Q5QWQ5; by sequence model); hisH (Q5QWQ7; by sequence model)
- Ignicoccus hospitalis (strain KIN4/I / DSM 18386 / JCM 14125): hisF (A8AAK3; by sequence model)
- Jannaschia sp. (strain CCS1): hisF (Q28NK0; by sequence model)
- Janthinobacterium sp. (strain Marseille) (Minibacterium massiliensis): hisF (A6T376; by sequence model)
- Kineococcus radiotolerans (strain ATCC BAA-149 / DSM 14245 / SRS30216): hisF (A6WC96; by sequence model)
- Klebsiella oxytoca: hisF (P45603)
- Klebsiella pneumoniae subsp. pneumoniae (strain ATCC 700721 / MGH 78578): hisF (A6TBC8; by sequence model)
- Klebsiella variicola (strain 342) (Klebsiella pneumoniae): hisF (B5XPE2; by sequence model)
- Kocuria rhizophila (strain ATCC 9341 / DSM 348 / NBRC 103217 / DC2201): hisF (B2GGU9; by sequence model)
- Koribacter versatilis (strain Ellin345): hisF (Q1IKB2; by sequence model)
- Lachnoclostridium phytofermentans (strain ATCC 700394 / DSM 18823 / ISDg) (Clostridium phytofermentans): hisF (A9KP30; by sequence model)
- Lacticaseibacillus casei (strain BL23) (Lactobacillus casei): hisF (B3WED1; by sequence model); hisH (B3WED3; by sequence model)
- Lacticaseibacillus paracasei (strain ATCC 334 / BCRC 17002 / CCUG 31169 / CIP 107868 / KCTC 3260 / NRRL B-441) (Lactobacillus paracasei): hisH (Q039B3; by sequence model); hisF (Q039B5; by sequence model)
- Lactiplantibacillus plantarum (strain ATCC BAA-793 / NCIMB 8826 / WCFS1) (Lactobacillus plantarum): hisH (Q88UE1; by sequence model); hisF (Q88UE3; by sequence model)
- Lactococcus lactis subsp. cremoris (strain MG1363): hisF (A2RKR7; by sequence model)
- Lactococcus lactis subsp. cremoris (strain SK11): hisF (Q02YX1; by sequence model)
- Lactococcus lactis subsp. lactis (strain IL1403) (Streptococcus lactis): hisH (Q02132); hisF (Q02133)
- Laribacter hongkongensis (strain HLHK9): hisF (C1DAK5; by sequence model)
- Legionella pneumophila: hisF (Q9RDX2); hisH (Q9RDX3)
- Legionella pneumophila (strain Lens): hisH2 (Q5WX94; by sequence model); hisH1 (Q5WYE9; by sequence model)
- Legionella pneumophila (strain Paris): hisH2 (Q5X5X2; by sequence model); hisH1 (Q5X6Z7; by sequence model)
- Legionella pneumophila subsp. pneumophila (strain Philadelphia 1 / ATCC 33152 / DSM 7513): hisH2 (Q5ZW90; by sequence model); hisH1 (Q5ZXI1; by sequence model)
- Leifsonia xyli subsp. xyli (strain CTCB07): hisH (Q6AE14; by sequence model); hisF (Q6AF73; by sequence model)
- Leptospira biflexa serovar Patoc (strain Patoc 1 / ATCC 23582 / Paris): hisF (B0SRP0; by sequence model)
- Leptospira biflexa serovar Patoc (strain Patoc 1 / Ames): hisF (B0S8V2; by sequence model)
- Leptospira borgpetersenii: hisF (Q9ZGM0); hisH (Q9ZGM1)
- Leptospira borgpetersenii serovar Hardjo-bovis (strain JB197): hisF (Q04SA6; by sequence model)
- Leptospira borgpetersenii serovar Hardjo-bovis (strain L550): hisF (Q050D2; by sequence model)
- Leptospira interrogans: hisF (Q9S4H7); hisH (Q9S4H8)
- Leptospira interrogans serogroup Icterohaemorrhagiae serovar Lai (strain 56601): hisH (P59118); hisF (P59119)
- Leptospira interrogans serogroup Icterohaemorrhagiae serovar copenhageni (strain Fiocruz L1-130): hisH (P61780; by sequence model); hisF (P62451; by sequence model)
- Leuconostoc mesenteroides subsp. mesenteroides (strain ATCC 8293 / DSM 20343 / BCRC 11652 / CCM 1803 / JCM 6124 / NCDO 523 / NBRC 100496 / NCIMB 8023 / NCTC 12954 / NRRL B-1118 / 37Y): hisF (Q03VY0; by sequence model)
- Limosilactobacillus fermentum (strain NBRC 3956 / LMG 18251) (Lactobacillus fermentum): hisF (B2GBR5; by sequence model)
- Listeria innocua serovar 6a (strain ATCC BAA-680 / CLIP 11262): hisH (Q92E86; by sequence model); hisF (Q92E88)
- Listeria monocytogenes serotype 4a (strain HCC23): hisH (B8DA60; by sequence model); hisF (B8DA62; by sequence model)
- Listeria monocytogenes serotype 4b (strain CLIP80459): hisF (C1L0J2; by sequence model); hisH (C1L0J4; by sequence model)
- Listeria monocytogenes serotype 4b (strain F2365): hisH (Q722Y5; by sequence model); hisF (Q722Y7; by sequence model)
- Listeria monocytogenes serovar 1/2a (strain ATCC BAA-679 / EGD-e): hisH (Q8Y9G3; by sequence model); hisF (Q8Y9G5)
- Listeria welshimeri serovar 6b (strain ATCC 35897 / DSM 20650 / CCUG 15529 / CIP 8149 / NCTC 11857 / SLCC 5334 / V8): hisF (A0AG15; by sequence model); hisH (A0AG17; by sequence model)
- Lysinibacillus sphaericus (strain C3-41): hisF (B1HVQ1; by sequence model)
- Magnetococcus marinus (strain ATCC BAA-1437 / JCM 17883 / MC-1): hisF (A0LCF3; by sequence model)
- Mannheimia succiniciproducens (strain KCTC 0769BP / MBEL55E): hisH (Q65RB8; by sequence model); hisF (Q65RC1; by sequence model)
- Maricaulis maris (strain MCS10) (Caulobacter maris): hisF (Q0AP84; by sequence model)
- Maridesulfovibrio salexigens (strain ATCC 14822 / DSM 2638 / NCIMB 8403 / VKM B-1763) (Desulfovibrio salexigens): hisH (C6C1X6; by sequence model)
- Marinobacter nauticus (strain ATCC 700491 / DSM 11845 / VT8) (Marinobacter aquaeolei): hisF (A1U5H5; by sequence model)
- Marinomonas sp. (strain MWYL1): hisF (A6VTA6; by sequence model)
- Mesorhizobium japonicum (strain LMG 29417 / CECT 9101 / MAFF 303099) (Mesorhizobium loti (strain MAFF 303099)): hisF (Q98CT1); hisH (Q98CT5; by sequence model)

Enzyme classification: EC 4.3.2.10, imidazole glycerol-phosphate synthase
Gene Ontology function: GO:0000107 imidazoleglycerol-phosphate synthase activity
Cross-references: EcoCyc GLUTAMIDOTRANS-RXN; MetaCyc GLUTAMIDOTRANS-RXN; KEGG R04558
Comment: Multistep reaction: RHEA:15889 + RHEA:45184
Rhea entry RHEA:24793. (part 1 of 2)
